Ortholog: armadillo repeat-containing X-linked protein 6
KEGG ortholog K26190
Symbol: ARMCX6

Functional classification:
* KEGG Orthology (KO) > Brite Hierarchies > Protein families: genetic information processing > Mitochondrial biogenesis
* Mitochondrial biogenesis > Mitochondrial protein import machinery > Outer membrane > Other outer membrane factor

Genes in model organisms:
* Homo sapiens (human): ARMCX6
* Mus musculus (house mouse): Armcx6
* Rattus norvegicus (rat): Armcx6

References:
* Lopez-Domenech G et al. The Eutherian Armcx genes regulate mitochondrial trafficking in neurons and interact with Miro and Trak2. Nat Commun 3:814 (2012) doi:10.1038/ncomms1829
